glutamate biosynthesis from ammonia
Organism: Saccharomyces cerevisiae S288C
Type: Gene Ontology causal activity model
Gene products: GDH1, GDH3

Activities:
1. L-glutamate dehydrogenase (NADP+) activity, enabled by GDH1 [automatically integrated combinatorial: GO_REF:0000123]
   hydron + 2-oxoglutaric acid + ammonium + NADPH => water + L-glutamic acid + NADP(+) [GO_REF:0000123]
   occurs in: cytosol [GO_REF:0000123]
   part of: L-glutamate biosynthetic process [GO_REF:0000123]
2. L-glutamate dehydrogenase (NADP+) activity, enabled by GDH3 [automatically integrated combinatorial: GO_REF:0000123]
   ammonium + hydron + NADPH + 2-oxoglutaric acid => water + NADP(+) + L-glutamic acid [GO_REF:0000123]
   occurs in: cytosol [GO_REF:0000123]
   part of: L-glutamate biosynthetic process